SynGO synapse annotation of Hnrnpdl
GO-CAM causal activity model. Organism: Mus musculus.
Rationale: The protein co-purifies with post-synaptic densities in a purification scheme starting from juvenile mouse hippocampus, and is identified by mass spectrometry. - The protein is listed in Sup.Table S12 tab "other fractions". 19/09/2018 Pim - Protein mentioned on row 3091 of Suppl.Table.12. Experimental description: "juvenile mouse hippocampus"
Gene products: Hnrnpdl

Annotated activities:
1. activity of Hnrnpdl [cell fractionation, mass spectrometry: PMID 25211037]
   occurs in: synapse (part of hippocampal formation) [PMID 25211037]